RXRB (retinoid X receptor beta)
Homo sapiens, CollecTRI

Content: signed transcription factor to target gene interactions collected from curated and text-mined resources

Activated targets (2):
- RARB (retinoic acid receptor beta): ExTRI, NTNU curated, SIGNOR; PMID 12767074, 1310351
- TSHB (thyroid stimulating hormone subunit beta): ExTRI, NTNU curated; PMID 7835286

Repressed targets (3):
- CTNNB1 (catenin beta 1): ExTRI, NTNU curated; PMID 20844001
- GH1 (growth hormone 1): ExTRI, NTNU curated; PMID 7750503
- RBP2 (retinol binding protein 2): ExTRI, NTNU curated, TFactS; PMID 8015546, 8631847, 9150434

Targets with no sign in the literature, counted as activated by default (10):
- GPRC5A (G protein-coupled receptor class C group 5 member A): HTRI; PMID 19279407
- ALDH1A1 (aldehyde dehydrogenase 1 family member A1): ExTRI, NTNU curated; PMID 18992716
- IFNG (interferon gamma): CytReg; PMID 9808170
- ABCG1 (ATP binding cassette subfamily G member 1): HTRI; PMID 11500512
- LRP1 (LDL receptor related protein 1): HTRI; PMID 12551936
- PKD1 (polycystin 1, transient receptor potential channel interacting): ExTRI, NTNU curated; PMID 15291740
- RBP1 (retinol binding protein 1): ExTRI, NTNU curated, TFactS; PMID 8631847, 9234931
- PTH (parathyroid hormone): ExTRI, NTNU curated; PMID 9717845
- CRYAB (crystallin alpha B): ExTRI; PMID 15020706
- ICAM1 (intercellular adhesion molecule 1): NTNU curated; PMID 7647034
